Relations of Homo sapiens CA7 in HumanCyc, through Pathway Commons
Pathway Commons derived these pairs by rule from the database's reactions. Any PMIDs belong to those reactions, and may not test the pair.

CA7 catalyses a step that follows the step catalysed by ALDH6A1 [PMID 10947204]; SLC4A10 [PMID 120192, 234739, 1554744, 2169869, 3080418, 4994926 and 21 more]; SLC4A5 [PMID 11788353]; SLC4A8 [PMID 120192, 234739, 1554744, 2169869, 3080418, 4994926 and 22 more].
CA7 catalyses a step that precedes the step catalysed by BST1; CD38 [PMID 8253715]; DNM1; DNM1L; DNM2; DNM3; ENPP1; ENPP3; ENTPD1 [PMID 8529670, 8955160]; ENTPD3; ENTPD8; GAPDH; GCH1 [PMID 120192, 234739, 1554744, 2169869, 2500984, 3080418 and 16 more]; GGCX [PMID 9845520, 12475254]; LCMT2; LSG1; MTG1; NOCT [PMID 31147539]; NTPCR [PMID 17291528]; PAICS [PMID 120192, 234739, 1554744, 2169869, 2183217, 2253271 and 17 more].
CA7 controls consumption of hydrogencarbonate [PMID 120192, 234739, 1554744, 2169869, 3080418, 4994926 and 18 more].
CA7 controls production of carbon dioxide [PMID 120192, 234739, 1554744, 2169869, 3080418, 4994926 and 18 more]; water [PMID 120192, 234739, 1554744, 2169869, 3080418, 4994926 and 18 more].